Regulon: LexA regulon
Organism: Pseudomonas aeruginosa PAO1
Source: RegPrecise 3
Regulator type: Transcription factor
Regulation mode: repressor
Size: 16 genes in 11 operons
Method: comparative genomics reconstruction; positions are relative to the first gene's start codon
Biological process: SOS response
Effector: DNA damage
Regulator family: LexA
Regulator locus tag: PA3007
Regulog: LexA - Pseudomonadaceae

Regulated operons:
- yebG. Site: ACTGTATGGATAACCAGT at -57 (score 5.5). Genes: yebG (PA3413): SOS regulon DNA damage-inducible protein.
- PF04055. Site: ACTGTATCCATATACAGT at -37 (score 5.6). Genes: PF04055 (PA0069): DNA repair photolyase.
- PA0922. Site: ACTGTATATTCGTACAGC at -69 (score 5.4). Genes: PA0922: Predicted replication protein.
- imuA-imuB-dnaE2. Site: ACTGTATTTACATACAGT at -153 (score 5.6). Genes: imuA (PA0671): Predicted RecA/RadA recombinase; imuB (PA0670): DNA polymerase-like protein PA0670; dnaE2 (PA0669): DNA polymerase III alpha subunit (EC 2.7.7.7).
- lexA-sulA. Sites: ACTGTATATAATCCCAGT at -45 (score 5.5); ACTGGATAAAAACACAGA at -26 (score 5.4). Genes: lexA (PA3007): SOS-response repressor and protease LexA (EC 3.4.21.88); sulA (PA3008): Cell division inhibitor sulA.
- recN. Site: ACTGTATAAATAACCAGA at -41 (score 5.9). Genes: recN (PA4763): DNA repair protein RecN.
- recA-recX. Site: ACTGTCTACTTATACAGT at -60 (score 5.6). Genes: recA (PA3617): Recombinase A; recX (PA3616): Regulatory protein RecX.
- dinG. Site: ACTGAAAATTTATCCAGC at -70 (score 5.2). Genes: dinG (PA1045): ATP-dependent helicase DinG/Rad3.
- PF08774-COG1199. Site: TCTGTATGCATGAACAGT at -5 (score 5.2). Genes: PF08774 (PA1865): Hypothetical protein, restriction endonuclease-like VRR-NUC domain; COG1199 (PA1866): Rad3-related DNA helicases.
- PA2288. Site: ACTGTATGAATGTACAGT at -58 (score 5.7). Genes: PA2288: Hypothetical protein.
- PF07130. Site: ACTGTATGGATAACCAGT at -57 (score 5.5). Genes: PF07130 (PA3413): Conserved hypothetical protein.
